Relations of Homo sapiens ACOT12 in Recon X, through Pathway Commons
Pathway Commons derived these pairs by rule from the database's reactions. Any PMIDs belong to those reactions, and may not test the pair.

ACOT12 catalyses a step that follows the step catalysed by AACS [PMID 238571, 2901103, 10843999, 12623130, 14086739]; AANAT [PMID 238571, 2901103, 8661026, 10843999, 14086739]; ACAT2 [PMID 238571, 2901103, 6109001, 10843999, 14086739, 15733928 and 2 more]; ACLY [PMID 2295639, 6109001, 16951743, 16951744, 22718913]; ACOT6 [PMID 238571, 2901103, 9153233, 10092594, 10578051, 10817395 and 8 more]; ACP2 [PMID 238571, 2901103, 3741411, 6884990, 10843999, 10884298 and 4 more]; ACP3 [PMID 238571, 2901103, 3741411, 6884990, 10843999, 10884298 and 4 more]; ACP5 [PMID 238571, 2901103, 3741411, 6884990, 10843999, 10884298 and 4 more]; ACP6 [PMID 238571, 2901103, 3741411, 6884990, 10843999, 10884298 and 4 more]; ACSL1 [PMID 238571, 2901103, 10843999, 14086739, 15292367]; ACSL3 [PMID 238571, 2901103, 10843999, 14086739, 15292367]; ACSL4 [PMID 238571, 2901103, 10843999, 14086739, 15292367]; AGPAT1 [PMID 238571, 2901103, 10843999, 14086739]; AGPAT2 [PMID 238571, 2901103, 10843999, 14086739]; AGPAT4 [PMID 238571, 2901103, 10843999, 14086739]; AGPAT5 [PMID 238571, 2901103, 10843999, 14086739]; ALDH1A3 [PMID 238571, 2901103, 6884990, 10843999, 12810727, 14086739]; ALDH3A1 [PMID 238571, 2901103, 6884990, 10843999, 12810727, 14086739]; ALDH3B1 [PMID 238571, 2901103, 6884990, 10843999, 12810727, 14086739]; ALDH3B2 [PMID 238571, 2901103, 6884990, 10843999, 12810727, 14086739]; ALPG [PMID 238571, 2901103, 3741411, 6884990, 10843999, 10884298 and 4 more]; ALPI [PMID 238571, 2901103, 3741411, 6884990, 10843999, 10884298 and 4 more]; ALPL [PMID 238571, 2901103, 3741411, 6884990, 10843999, 10884298 and 4 more]; ALPP [PMID 238571, 2901103, 3741411, 6884990, 10843999, 10884298 and 4 more]; BAAT [PMID 238571, 2901103, 9153233, 10092594, 10578051, 10817395 and 10 more].
ACOT12 catalyses a step that follows the step catalysed by CHAT [PMID 238571, 2901103, 6109001, 10843999, 10861222, 14086739 and 2 more]; COASY [PMID 238571, 2901103, 10843999, 14086739]; CPT1A [PMID 44, 238571, 1988962, 2901103, 3955080, 7551818 and 34 more]; CPT1B [PMID 44, 238571, 1988962, 2901103, 3955080, 7551818 and 34 more]; CPT1C [PMID 44, 238571, 1988962, 2901103, 3955080, 7551818 and 34 more]; CPT2 [PMID 44, 238571, 1988962, 2901103, 3955080, 7551818 and 34 more]; DGAT1 [PMID 238571, 2901103, 10843999, 11481335, 14086739]; DGAT2 [PMID 238571, 2901103, 10843999, 11481335, 14086739]; ELOVL4 [PMID 238571, 2901103, 10843999, 11138005, 14086739, 15189125]; ENPP1 [PMID 238571, 2901103, 3741411, 6884990, 10843999, 10884298 and 4 more]; FASN [PMID 238571, 2669958, 2901103, 6109001, 10843999, 11756679 and 4 more]; GNPAT [PMID 238571, 2901103, 9459311, 10843999, 14086739]; GNPNAT1 [PMID 238571, 2901103, 10843999, 14086739]; GPAT4 [PMID 238571, 2901103, 10843999, 14086739]; GPD2 [PMID 238571, 1924964, 2009071, 2884217, 2901103, 7341659 and 2 more]; HIBCH [PMID 238571, 2901103, 8824301, 10843999, 14086739]; HMGCR [PMID 238571, 2901103, 6833883, 10843999, 14086739, 17015489 and 1 more]; HMGCS1 [PMID 238571, 1358203, 2901103, 10843999, 14086739]; HMGCS2 [PMID 238571, 1358203, 2901103, 10843999, 14086739]; IDH1 [PMID 238571, 1735445, 1988962, 2355017, 2901103, 6361812 and 3 more]; IDH2 [PMID 238571, 1735445, 1988962, 2355017, 2901103, 6361812 and 3 more]; LEFTY1 [PMID 238571, 438652, 2901103, 6173037, 10749848, 10843999 and 3 more]; MLYCD [PMID 6109001, 10455107, 16951743, 16951744]; MOGAT1 [PMID 238571, 2901103, 10843999, 14086739]; MOGAT2 [PMID 238571, 2901103, 10843999, 14086739].
ACOT12 catalyses a step that follows the step catalysed by NUDT12 [PMID 238571, 2901103, 3741411, 6884990, 10843999, 10884298 and 4 more]; PIGW [PMID 238571, 2901103, 10843999, 14086739, 14517336]; PYCR1 [PMID 238571, 438652, 2901103, 6173037, 10749848, 10843999 and 3 more]; PYCR2 [PMID 238571, 438652, 2901103, 6173037, 10749848, 10843999 and 3 more]; PYCR3 [PMID 238571, 438652, 2901103, 6173037, 10749848, 10843999 and 3 more]; SAT1 [PMID 238571, 2901103, 10843999, 12803540, 14086739]; SAT2 [PMID 238571, 2901103, 10843999, 12803540, 14086739]; SLC25A16 [PMID 238571, 2901103, 10843999, 14086739, 14598172]; SLC27A2 [PMID 238571, 2901103, 10843999, 14086739]; SLC33A1 [PMID 238571, 2901103, 6109001, 10843999, 12739170, 14086739 and 2 more]; SOAT1 [PMID 238571, 2901103, 8407899, 10843999, 14086739, 15850387]; SOAT2 [PMID 238571, 2901103, 10843999, 14086739]; SPTLC1 [PMID 238571, 2901103, 10843999, 14086739]; SPTLC2 [PMID 238571, 2901103, 10843999, 14086739].
ACOT12 catalyses a step that precedes the step catalysed by AACS [PMID 238571, 2901103, 6109001, 7061490, 10843999, 11696000 and 18 more]; AANAT [PMID 238571, 2901103, 8661026, 10843999, 14086739]; ACACA [PMID 238571, 2901103, 10843999, 14086739]; ACACB [PMID 238571, 2901103, 10843999, 14086739]; ACAT2 [PMID 238571, 2901103, 10843999, 14086739]; ACLY [PMID 1371749, 2295639, 6109001, 11696000, 15638818, 16423998 and 19 more]; ACOT6 [PMID 6109001, 9153233, 10092594, 10578051, 10817395, 10944470 and 7 more]; ACP2 [PMID 3741411, 6109001, 6884990, 10884298, 12239217, 12543708 and 3 more]; ACP3 [PMID 3741411, 6109001, 6884990, 10884298, 12239217, 12543708 and 3 more]; ACP5 [PMID 3741411, 6109001, 6884990, 10884298, 12239217, 12543708 and 3 more]; ACP6 [PMID 3741411, 6109001, 6884990, 10884298, 12239217, 12543708 and 3 more]; ACSBG2 [PMID 6109001, 10954726, 11696000, 12975357, 15638818, 16371355 and 15 more]; ACSL1 [PMID 238571, 1531127, 2901103, 6109001, 10548543, 10843999 and 19 more]; ACSL3 [PMID 238571, 1531127, 2901103, 6109001, 10548543, 10843999 and 23 more]; ACSL4 [PMID 238571, 2901103, 6109001, 10843999, 11696000, 11889465 and 19 more]; ACSL5 [PMID 1531127, 6109001, 10548543, 11696000, 15638818, 16423998 and 14 more]; ACSS2 [PMID 6109001, 10843999, 11696000, 12623130, 15638818, 16423998 and 12 more]; ACY1 [PMID 6109001, 9518469, 16951743, 16951744]; ACY3 [PMID 6109001, 8252036, 10837925, 16951743, 16951744]; AK1 [PMID 238571, 2901103, 10843999, 14086739]; AK5 [PMID 238571, 2901103, 9434148, 10843999, 14086739]; AK7 [PMID 238571, 2901103, 10843999, 14086739]; ALDH1A3 [PMID 238571, 2901103, 6109001, 6884990, 10843999, 11579996 and 5 more]; ALDH3A1 [PMID 238571, 2901103, 6109001, 6884990, 10843999, 11579996 and 5 more]; ALDH3B1 [PMID 238571, 2901103, 6109001, 6884990, 10843999, 11579996 and 5 more].
ACOT12 catalyses a step that precedes the step catalysed by ALDH3B2 [PMID 238571, 2901103, 6109001, 6884990, 10843999, 11579996 and 5 more]; ALPG [PMID 3741411, 6109001, 6884990, 10884298, 12239217, 12543708 and 3 more]; ALPI [PMID 3741411, 6109001, 6884990, 10884298, 12239217, 12543708 and 3 more]; ALPL [PMID 3741411, 6109001, 6884990, 10884298, 12239217, 12543708 and 3 more]; ALPP [PMID 3741411, 6109001, 6884990, 10884298, 12239217, 12543708 and 3 more]; AMPD1 [PMID 238571, 1400401, 2345176, 2901103, 10843999, 14086739]; AMPD2 [PMID 238571, 1400401, 2345176, 2901103, 10843999, 14086739]; AMPD3 [PMID 238571, 1400401, 2345176, 2901103, 10843999, 14086739]; BAAT [PMID 238571, 2901103, 6109001, 9153233, 10092594, 10578051 and 13 more]; CHAT [PMID 238571, 2901103, 6109001, 10843999, 10861222, 14086739 and 2 more]; CPT1A [PMID 44, 3955080, 6109001, 7551818, 7977144, 8214594 and 32 more]; CPT1B [PMID 44, 3955080, 6109001, 7551818, 7977144, 8214594 and 32 more]; CPT1C [PMID 44, 3955080, 6109001, 7551818, 7977144, 8214594 and 31 more]; CPT2 [PMID 44, 1528846, 3955080, 6109001, 7551818, 7977144 and 32 more]; ENPP1 [PMID 3741411, 6109001, 6884990, 10884298, 12239217, 12543708 and 3 more]; FASN [PMID 238571, 2669958, 2901103, 6109001, 9759482, 10843999 and 7 more]; GLYCTK [PMID 4561013, 6109001, 12815048, 16951743, 16951744]; GNPNAT1 [PMID 238571, 2901103, 10843999, 14086739]; GPD2 [PMID 238571, 1924964, 2009071, 2884217, 2901103, 6109001 and 5 more]; HMGCS1 [PMID 238571, 1358203, 2901103, 10843999, 14086739]; HMGCS2 [PMID 238571, 1358203, 2901103, 10843999, 14086739]; IDH1 [PMID 1735445, 1988962, 2355017, 6109001, 6361812, 7892212 and 2 more]; IDH2 [PMID 1735445, 1988962, 2355017, 6109001, 6361812, 7892212 and 2 more]; LEFTY1 [PMID 238571, 438652, 2901103, 6109001, 6173037, 10749848 and 6 more]; NT5C2 [PMID 238571, 2901103, 10843999, 11133996, 14086739].
ACOT12 catalyses a step that precedes the step catalysed by NUDT12 [PMID 3741411, 6109001, 6884990, 10884298, 12239217, 12543708 and 3 more]; OXSM [PMID 238571, 2901103, 9759482, 10843999, 14086739, 14598172 and 1 more]; PRPS1 [PMID 238571, 2901103, 10843999, 14086739]; PRPS2 [PMID 238571, 2901103, 10843999, 14086739]; PYCR1 [PMID 238571, 438652, 2901103, 6109001, 6173037, 10749848 and 6 more]; PYCR2 [PMID 238571, 438652, 2901103, 6109001, 6173037, 10749848 and 6 more]; PYCR3 [PMID 238571, 438652, 2901103, 6109001, 6173037, 10749848 and 6 more]; SAT1 [PMID 238571, 2901103, 10843999, 12803540, 14086739]; SAT2 [PMID 238571, 2901103, 10843999, 12803540, 14086739]; SLC25A16 [PMID 6109001, 11158296, 11696000, 14598172, 15638818, 16423998 and 14 more]; SLC27A2 [PMID 238571, 2901103, 6109001, 10198260, 10479480, 10749848 and 25 more]; SLC27A3 [PMID 6109001, 16357361, 16868315, 16951743, 16951744, 17495600 and 1 more]; SLC27A4 [PMID 9, 2009, 6109001, 10518211, 12856180, 15653672 and 7 more]; SLC27A5 [PMID 6109001, 10479480, 10749848, 11696000, 11980911, 15638818 and 17 more]; SLC27A6 [PMID 6109001, 16357361, 16868315, 16951743, 16951744, 17495600 and 1 more]; SLC33A1 [PMID 238571, 2901103, 10843999, 12739170, 14086739]; SLC7A9 [PMID 6109001, 12739169, 16951743, 16951744].
ACOT12 controls consumption of 5'-acetylphosphoadenosine [PMID 238571, 2901103, 10843999, 14086739]; acetyl-CoA(4-) [PMID 6109001, 16951743, 16951744]; coenzyme A(4-) [PMID 238571, 2901103, 10843999, 14086739].
ACOT12 controls production of acetate [PMID 6109001, 16951743, 16951744]; acetyl-CoA(4-) [PMID 238571, 2901103, 10843999, 14086739]; adenosine 5'-monophosphate [PMID 238571, 2901103, 10843999, 14086739]; coenzyme A(4-) [PMID 6109001, 11696000, 15638818, 16423998, 16934754, 16940157 and 10 more].